Organism: Streptomyces fradiae (Streptomyces roseoflavus)

Member: 2-deoxy-scyllo-inosamine dehydrogenase, gene neoA, UniProt Q53U21, EC 1.1.1.329
  2-deoxy-scyllo-inosamine + NADP(+) = 3-amino-2,3-dideoxy-scyllo-inosose + NADPH + H(+) [RHEA:33879] PMID:16506694
  2-deoxy-scyllo-inosamine + NAD(+) = 3-amino-2,3-dideoxy-scyllo-inosose + NADH + H(+) [RHEA:33883] PMID:16506694
  Cofactors: Zn(2+)
  Function: Catalyzes the oxidation of 2-deoxy-scyllo-inosamine (DOIA) with NAD(+) or NADP(+), forming 3-amino-2,3-dideoxy-scyllo-inosose (amino-DOI).
Member: L-glutamine:2-deoxy-scyllo-inosose aminotransferase, gene neoB, UniProt Q53U20, EC 2.6.1.100, 2.6.1.101
  2-deoxy-L-scyllo-inosose + L-glutamine = 2-deoxy-scyllo-inosamine + 2-oxoglutaramate [RHEA:34147]
  3-amino-2,3-dideoxy-scyllo-inosose + L-glutamine = 2-deoxystreptamine + 2-oxoglutaramate [RHEA:34151]
  Cofactors: pyridoxal 5'-phosphate
Member: 2-deoxy-scyllo-inosose synthase, gene neoC, UniProt Q53U19, EC 4.2.3.124
  D-glucose 6-phosphate = 2-deoxy-L-scyllo-inosose + phosphate [RHEA:33071]
  Cofactors: NAD(+), Co(2+)
Member: 2-deoxystreptamine N-acetyl-D-glucosaminyltransferase, gene neoD, UniProt Q53U18, EC 2.4.1.283
  2-deoxystreptamine + UDP-N-acetyl-alpha-D-glucosamine = 2'-N-acetylparomamine + UDP + H(+) [RHEA:33947] PMID:18311744
  Evidence for the pathway: experimental (PMID:18311744)
Member: Paromamine 6'-oxidase, gene neoG, UniProt Q53U15, EC 1.1.3.43, 1.1.3.44
  6'''-deamino-6'''-hydroxyneomycin C + O2 = 6'''-deamino-6'''-oxoneomycin C + H2O2 [RHEA:34047] PMID:17206729, PMID:21689223
  paromamine + O2 = 6'-oxoparomamine + H2O2 [RHEA:34035] PMID:17206729, PMID:21689223
  Cofactors: FAD
  Evidence for the pathway: experimental (PMID:17206729)
Member: UDP-GlcNAc:ribostamycin N-acetylglucosaminyltransferase, gene neoK, UniProt Q53U11, EC 2.4.1.285
  ribostamycin + UDP-N-acetyl-alpha-D-glucosamine = 2'''-acetyl-6'''-hydroxyneomycin C + UDP + H(+) [RHEA:33951] PMID:18311744
  Cofactors: a divalent metal cation
  Function: Glycosyltransferase involved in the biosynthesis of neomycin by mediating glycosylation of ribostamycin with UDP-GlcNAc as a sugar donor to generate 2'''-acetyl-6'''-hydroxyneomycin C.
  Evidence for the pathway: experimental (PMID:18311744)
Member: 2'-N-acetylparomamine deacetylase, gene neoL, UniProt Q53U10, EC 3.5.1.112, 3.5.1.113
  2'-N-acetylparomamine + H2O = paromamine + acetate [RHEA:34031] PMID:18311744
  2'''-acetyl-6'''-hydroxyneomycin C + H2O = 6'''-deamino-6'''-hydroxyneomycin C + acetate [RHEA:34051] PMID:18311744
  Cofactors: Zn(2+)
  Evidence for the pathway: experimental (PMID:18311744)
Member: Neomycin C epimerase, gene neoN, UniProt Q53U14, EC 5.1.3.-
  neomycin C + AH2 + S-adenosyl-L-methionine = neomycin B + 5'-deoxyadenosine + L-methionine + A + H(+) [RHEA:47692] PMID:25230155
  Cofactors: [4Fe-4S] cluster
  Function: Catalyzes the last step of neomycin B biosynthesis, i.e. the irreversible epimerization at C-5''' of neomycin C to give neomycin B. To a lesser extent, is also able to convert neomycin Y2 to neomycin Y1.
  Evidence for the pathway: curator inference (PMID:25230155)
Member: Neamine transaminase NeoN, gene neoN, UniProt Q53U08, EC 2.6.1.93, 2.6.1.95
  neomycin C + 2-oxoglutarate = 6'''-deamino-6'''-oxoneomycin C + L-glutamate [RHEA:33959] PMID:17206729
  neamine + 2-oxoglutarate = 6'-oxoparomamine + L-glutamate [RHEA:34039] PMID:17206729
  Cofactors: pyridoxal 5'-phosphate
  Function: 6'-oxoglucosaminyl:L-glutamate aminotransferase that catalyzes pyridoxal-5'-phosphate-mediated transamination for the conversion of paromamine to neamine in the biosynthetic pathway of neomycin. Also able to catalyze deamination at C-6''' of neomycin.
  Evidence for the pathway: experimental (PMID:17206729)

Pathway: neomycin biosynthesis (antibiotic biosynthesis) in Streptomyces fradiae (Streptomyces roseoflavus).
